Organism: Homo sapiens

Regulation collected from pathway and interaction resources:
1. Signalling regulators without a cited paper, each activates [this gene product]: BTK [Wang]
2. Signalling regulators without a cited paper, each inhibits [this gene product]: RAB6A [Wang]
3. FOXP3 (Forkhead box protein P3) regulates transcription of [this gene product] [HTRIdb; PMID 20554955]
4. GATA3 (Trans-acting T-cell-specific transcription factor GATA-3) induces transcription of [this gene product] [HTRI, HTRIdb, DoRothEA confidence D; PMID 19559773]
5. STAT6 (Signal transducer and activator of transcription 6) regulates transcription of [this gene product] [PAZAR; PMID 21828071]
6. Binding partners, no direction known: KNTC1 [BioGRID, HINT, SPIKE; PMID 11146660, 20462495, 35373361, 17145710]; RINT1 [HINT, HPRD, IntAct, Lit-BM-17, SPIKE; PMID 15029241, 20462495, 24056303, 33961781, 15824131, 17145710]; ZWILCH [HINT, HPRD, SPIKE; PMID 20462495, 35373361, 12686595, 17145710]; ZWINT [HINT, HPRD, IntAct, SPIKE; PMID 15824131, 16732327, 10806105, 15485811, 17145710]

Intercellular roles and location: intracellular

Target: ZW10
Identifier: O43264
Protein name: Centromere/kinetochore protein zw10 homolog